SCARB1: pathway-derived functional interactions
Reactome functional interaction network. Organism: Homo sapiens.

- SCARB1 is acted on by [expression control] SP1, SPI1.
- SCARB1 is functionally linked, without direction, to [same complex, shared input] APOA1, APOB, SAA1.